LNPEP
Organism: Homo sapiens
Identifier: Q9UIQ6
Protein name: Leucyl-cystinyl aminopeptidase

Regulation collected from pathway and interaction resources:
1. MYC (Myc proto-oncogene protein) inhibits LNPEP [SPIKE; PMID 17093053]
2. Signalling regulators without a cited paper, each activates LNPEP: PRKCZ [Wang]
3. Signalling regulators without a cited paper, each acts on LNPEP: PRKD2 [PhosphoPoint]
4. TFAP2A (Transcription factor AP-2-alpha) induces transcription of LNPEP [ExTRI, GEREDB, SIGNOR, TRRUST, DoRothEA confidence D; PMID 11517297, 11798181, 14527672, 15894523]
5. IKZF1 (DNA-binding protein Ikaros) induces transcription of LNPEP [ExTRI, GEREDB, NTNU.Curated, SIGNOR; PMID 11798181, 15894523, 16364975]
6. FOXP3 (Forkhead box protein P3) regulates transcription of LNPEP [HTRIdb; PMID 20554955]
7. IKZF2 (Zinc finger protein Helios) induces transcription of LNPEP [SIGNOR; PMID 15894523]
8. IKZF3 (Zinc finger protein Aiolos) induces transcription of LNPEP [SIGNOR; PMID 15894523]
9. IKZF4 (Zinc finger protein Eos) induces transcription of LNPEP [SIGNOR; PMID 15894523]
10. IKZF5 (Zinc finger protein Pegasus) induces transcription of LNPEP [SIGNOR; PMID 15894523]
11. Binding partners, no direction known: TNKS [HINT, HPRD, InnateDB; PMID 10988299, 11802774, 12080061, 27594684]; TNKS2 [ELM, HINT, HPRD, IntAct, LMPID, Lit-BM-17; PMID 12080061, 22153077, 10988299, 11802774]

Intercellular roles and location: cell surface, cell surface enzyme, cell surface peptidase, extracellular, intracellular, plasma membrane, plasma membrane transmembrane, receptor, secreted, transmembrane
NetPath pathways: T Cell Receptor (TCR)